Ligand: Cl-amidine
Type: synthetic organic

Targets:
- peptidyl arginine deiminase 3 [PADI3] (inhibitor, inhibition; human; PMID 25742366)
- peptidyl arginine deiminase 4 [PADI4] (inhibitor, inhibition; human; PMID 25742366)